Pyrimidines
organism not stated, Comparative Toxicogenomics Database, MeSH D011743

Pyrimidines analog results in decreased activity of protein:
- ACHE (PMID 29283199)

Effects on cell and tissue processes:
- Pyrimidines results in decreased RNA splicing (PMID 25281741)
- Pyrimidines results in decreased spliceosomal complex assembly (PMID 25281741)
